Pathway figure: Hunger & satiety signals: another key mechanism involved in the NAFLD pathway
Paper: Hunger & satiety signals: another key mechanism involved in the NAFLD pathway. Iván López-Méndez, et al. Front Endocrinol (Lausanne). 2023;14:1213372. PMC10518611, F2

Caption: Proposed treatments for NAFLD based on satiety modulators. Figure shows each satiety modulator (with their secretion site) and the actual proposed treatments with action mechanism for NAFLD resolution. Mice figure represents level of evidence (basic), and human figures represent patient studies. NAFLD non-alcoholic fatty liver disease; GLP-1 glucagon -like peptide-1; CCK-R cholecystokinin receptor; GPR G-protein-coupled receptors; PYY peptide YY; TG triglycerides; SST somatostatin; FFA free fatty acids; SREBP sterol regulatory element binding proteins; NASH non-alcoholic steatohepatitis.
